Regulon: FMN regulon
Species: Burkholderia phymatum STM815
Database: RegPrecise 3
Biological process: Riboflavin biosynthesis
Effector: Flavin mononucleotide
Regulator family: RF00050
Regulog: FMN - Burkholderia
Regulator type: RNA regulatory element
Size: 1 genes in 1 operons
Method: comparative genomics reconstruction; positions are relative to the first gene's start codon

Regulated operons:
Operon ribB
  Element: TACGTCTTCAGGGCG... at -390 (score 99.6)
  ribB (Bphy_0417): 3,4-dihydroxy-2-butanone 4-phosphate synthase
